2,4-Dichlorophenoxyacetic Acid
Danio rerio, Comparative Toxicogenomics Database, MeSH D015084

2,4-Dichlorophenoxyacetic Acid results in increased expression of mRNA:
- gata1a, hand2, myh6, myh7, vegfaa (PMID 28002765)

2,4-Dichlorophenoxyacetic Acid results in decreased expression of mRNA:
- cat, gpx1a (PMID 28002765)

Effects on cell and tissue processes:
- 2,4-Dichlorophenoxyacetic Acid results in increased lipid oxidation, in Embryo, Nonmammalian (PMID 28002765)
- [2,4-Dichlorophenoxyacetic Acid results in increased lipid oxidation] which results in increased abundance of Malondialdehyde, in Embryo, Nonmammalian (PMID 28002765)
- 2,4-Dichlorophenoxyacetic Acid results in increased positive regulation of heart rate, in Embryo, Nonmammalian, Heart (PMID 28002765)
